Col8a2 (MGI:MGI:88464)
Organism: Mus musculus
Type: Gene Ontology causal activity model

Annotated activities:
- Col8a2 acts causally upstream of or within camera-type eye morphogenesis [genetic interaction: PMID 16051690]
- Col8a2 acts causally upstream of or within epithelial cell proliferation (occurs in cornea epithelium; acts on population of corneal endothelial cell) [genetic interaction: PMID 16051690]